PFKM (Homo sapiens): relations recorded in PhosphoSitePlus

PFKM has its phosphorylation controlled by ULK1 [PMID 27153534].